Col6a1 mouse PMID:25158062
Organism: Mus musculus
Type: Gene Ontology causal activity model
Gene products: Col6a1

Activities:
1. activity of Col6a1 [mutant phenotype: PMID 25158062]
   occurs in: skin [PMID 25158062]
   is causally upstream of or within response to wounding [mutant phenotype: PMID 25158062]
2. activity of Col6a1 [mutant phenotype: PMID 25158062]
   occurs in: skin [PMID 25158062]
   is causally upstream of or within response to bleomycin [mutant phenotype: PMID 25158062]
3. activity of Col6a1 [mutant phenotype: PMID 25158062]
   occurs in: skin [PMID 25158062]
   is causally upstream of or within extracellular matrix structural constituent conferring tensile strength [mutant phenotype: PMID 25158062]
4. activity of Col6a1 [mutant phenotype: PMID 25158062]
   occurs in: skin [PMID 25158062]
   is causally upstream of or within collagen fibril organization [mutant phenotype: PMID 25158062]
5. activity of Col6a1 [mutant phenotype: PMID 25158062]
   occurs in: skin [PMID 25158062]
   is causally upstream of or within basement membrane organization [mutant phenotype: PMID 25158062]
6. activity of Col6a1 [mutant phenotype: PMID 25158062]
   is causally upstream of or within skin development [mutant phenotype: PMID 25158062]